Reaction: NAD+:glycine ADP-D-ribosyltransferase (sulfide-adding)
KEGG reaction R12026

Equation:
NAD+ + Glycine + Hydrogen sulfide <=> Nicotinamide + ADP-5-ethyl-4-methylthiazole-2-carboxylate + 3 H2O

Compounds:
H2O (C00001, H2O)
NAD+ (C00003, C21H28N7O14P2)
Glycine (C00037, C2H5NO2)
Nicotinamide (C00153, C6H6N2O)
Hydrogen sulfide (C00283, H2S)
ADP-5-ethyl-4-methylthiazole-2-carboxylate (C20784, C17H22N6O12P2S)

Substrate-product pairs:
NAD+ / Nicotinamide (RC00033)
NAD+ / ADP-5-ethyl-4-methylthiazole-2-carboxylate (RC03253)
Glycine / ADP-5-ethyl-4-methylthiazole-2-carboxylate (RC03254)

Pathways:
Thiamine metabolism (map00730)
Metabolic pathways (map01100)
Biosynthesis of cofactors (map01240)

Modules:
Thiamine biosynthesis, archaea, AIR (+ NAD+) => TMP/TPP (M00896)

Enzymes:
sulfide-dependent adenosine diphosphate thiazole synthase (EC 2.4.2.59)

Orthologs:
sulfide-dependent adenosine diphosphate thiazole synthase (thi4, K22699)

Cross-references:
RHEA: 55707
